One subsystem of iAPECO1_1312, a genome-scale metabolic model of Escherichia coli APEC O1: 14 reactions and 21 genes.

reaction | equation | compartment | EC | gene rule | PMID
Fumarase | Fumarate + H2O <-> L-Malate | cytosol | 4.2.1.2 | APECO1_RS08655 or APECO1_RS08650 | -
Malate dehydrogenase | L-Malate + Nicotinamide adenine dinucleotide <-> H+ + Nicotinamide adenine dinucleotide - reduced + Oxaloacetate | cytosol | 1.1.1.37, 1.1.1.299 | APECO1_RS18590 | -
Citrate synthase | Acetyl-CoA + H2O + Oxaloacetate -> Citrate + Coenzyme A + H+ | cytosol | 2.3.3.16, 2.3.3.1, 2.3.3.3 | APECO1_RS03460 | -
Aconitase (half-reaction A, Citrate hydro-lyase) | Citrate <-> Cis-Aconitate + H2O | cytosol | 4.2.1.3 | APECO1_RS00650 or APECO1_RS07080 | -
Aconitase (half-reaction B, Isocitrate hydro-lyase) | Cis-Aconitate + H2O <-> Isocitrate | cytosol | 4.2.1.3 | APECO1_RS00650 or APECO1_RS07080 | -
Isocitrate dehydrogenase (NADP) | Isocitrate + Nicotinamide adenine dinucleotide phosphate <-> 2-Oxoglutarate + CO2 + Nicotinamide adenine dinucleotide phosphate - reduced | cytosol | 1.1.1.42 | APECO1_RS05735 | -
2-Oxogluterate dehydrogenase | 2-Oxoglutarate + Coenzyme A + Nicotinamide adenine dinucleotide -> CO2 + Nicotinamide adenine dinucleotide - reduced + Succinyl-CoA | cytosol | 1.2.1.52, 2.3.1.61, 1.8.1.4, 1.2.4.2 | APECO1_RS00640 and APECO1_RS03495 and APECO1_RS03500 | -
Succinyl-CoA synthetase (ADP-forming) | ATP + Coenzyme A + Succinate <-> ADP + Phosphate + Succinyl-CoA | cytosol | 6.2.1.5 | APECO1_RS03505 and APECO1_RS03510 | -
Citrate lyase | Citrate -> Acetate + Oxaloacetate | cytosol | 4.1.3.6 | (APECO1_RS02990 and APECO1_RS02995 and citD) and citX | -
Malate oxidase | L-Malate + O2 <-> Hydrogen peroxide + Oxaloacetate | cytosol | 1.1.5.4 | - | -
Malate dehydrogenase (ubiquinone 8 as acceptor) | L-Malate + Ubiquinone-8 -> Oxaloacetate + Ubiquinol-8 | cytosol | - | APECO1_RS12340 | -
Malate dehydrogenase (menaquinone 8 as acceptor) | L-Malate + Menaquinone 8 -> Menaquinol 8 + Oxaloacetate | cytosol | - | APECO1_RS12340 | -
Fumarate reductase | Fumarate + Menaquinol 8 -> Menaquinone 8 + Succinate | cytosol | - | APECO1_RS24160 and APECO1_RS24165 and APECO1_RS24170 and APECO1_RS24175 | -
Fumarate reductase | 2-Demethylmenaquinol 8 + Fumarate -> 2-Demethylmenaquinone 8 + Succinate | cytosol | 1.3.99.1 | APECO1_RS24160 and APECO1_RS24165 and APECO1_RS24170 and APECO1_RS24175 | -

Subsystem: Citric Acid Cycle